Ligand: NE (made or released through TH+DDC+DBH+SLC18A1+SLC18A2)
Organism: Homo sapiens

Receptors in cell-cell communication lists:
- ADRA1A (Alpha-1A adrenergic receptor): listed by NeuronChatDB; Neurotransmitter
- ADRA1B (Alpha-1B adrenergic receptor): listed by NeuronChatDB; Neurotransmitter
- ADRA1D (Alpha-1D adrenergic receptor): listed by NeuronChatDB; Neurotransmitter
- ADRA2A (Alpha-2A adrenergic receptor): listed by NeuronChatDB; Neurotransmitter
- ADRA2B (Alpha-2B adrenergic receptor): listed by NeuronChatDB; Neurotransmitter
- ADRA2C (Alpha-2C adrenergic receptor): listed by NeuronChatDB; Neurotransmitter
- ADRB1 (Beta-1 adrenergic receptor): listed by NeuronChatDB; Neurotransmitter
- ADRB2 (Beta-2 adrenergic receptor): listed by NeuronChatDB; Neurotransmitter
- ADRB3 (Beta-3 adrenergic receptor): listed by NeuronChatDB; Neurotransmitter